Regulon: SRB5 regulon
Species: Saccharomyces cerevisiae S288c
Database: YEASTRACT+
Systematic name: YGR104C
Product: Srb5p
Targets: 49 genes: 0 with DNA binding evidence, 49 with expression evidence, 0 with both
Sign: positive means that the factor raises the gene's expression

Microarray analysis - WT vs TF Deletion (indirect evidence; Reimand 2010, PMID 20385592). Strain BY4741; S288C; R1158. Condition: Standard YPD conditions Dataset ewxtracted from The Longhorn Array Database (LAD). Transcription factor gene deletion. Genes negatively regulated (15):
PHO5, PHO89, YDR544C, ZRT1, PCT1, SPL2, PHO12, PRP16, YLR030W, IFH1, YTA12, FKS3, FIT2, FIT3, PHO11

Microarray analysis - WT vs TF Deletion (indirect evidence; Reimand 2010, PMID 20385592). Strain BY4741; S288C; R1158. Condition: Standard YPD conditions Dataset ewxtracted from The Longhorn Array Database (LAD). Transcription factor gene deletion. Genes positively regulated (34):
OPY1, GPX2, SMB1, YFR006W, ARG4, BAT2, RPL40B, ICT1, YLR101C, TIS11, RKM5, CPR6, YLR269C, YLR294C, ERO1, MIX17, YMR027W, HFD1, RFA2, PCL1, GRE2, YOL150C, MCH4, AKR2, CDC21,
LPX1, HIS3, MUM3, MBF1, SNX3, SCP1, HSP82, OXR1, SWI1
